Organism: Saccharomyces cerevisiae (strain ATCC 204508 / S288c) (Baker's yeast)

Sub-pathway: L-threonine from L-aspartate
Step 1 of 5: Aspartokinase, gene HOM3 (YER052C), UniProt P10869, EC 2.7.2.4
  L-aspartate + ATP => 4-phospho-L-aspartate + ADP [RHEA:23776] PMID:10509015, PMID:14623312, PMID:15358146, PMID:9315655
  Regulation: Allosterically inhibited by threonine.
  Evidence for the pathway: experimental (PMID:10509015, PMID:14623312, PMID:15358146, PMID:9315655)
Step 2 of 5: Aspartate-semialdehyde dehydrogenase, gene HOM2 (YDR158W), UniProt P13663, EC 1.2.1.11
  4-phospho-L-aspartate + NADPH + H(+) => L-aspartate 4-semialdehyde + phosphate + NADP(+) [RHEA:24284] PMID:4145650
  Location: Cytoplasm, cytosol. Nucleus
  Function: Catalyzes the NADPH-dependent formation of L-aspartate 4-semialdehyde (L-ASA) by the reductive dephosphorylation of 4-phospho-L-aspartate (PubMed:4145650). Mediates the second step in the biosynthesis of amino acids that derive from aspartate (the aspartate family of amino acids), including methionine and threonine, the latter of which is a precursor to isoleucine (PubMed:4145650).
  Evidence for the pathway: experimental (PMID:4145650)
Step 3 of 5: Homoserine dehydrogenase, gene HOM6 (YJR139C), UniProt P31116, EC 1.1.1.3
  L-aspartate 4-semialdehyde + NADPH + H(+) => L-homoserine + NADP(+) [RHEA:15761] PMID:11341914
  L-aspartate 4-semialdehyde + NADH + H(+) => L-homoserine + NAD(+) [RHEA:15757] PMID:11341914
  Cofactors: a metal cation
  Function: Catalyzes the conversion of L-aspartate-beta-semialdehyde (L-Asa) to L-homoserine (L-Hse), the third step in the biosynthesis of amino acids that derive from aspartate (the aspartate family of amino acids), including methionine and threonine, the latter of which is a precursor to isoleucine; production of homoserine leads to a branch-point in the pathway as it can either be O-phosphorylated for processing to threonine, or O-acylated for processing to methionine.
  Evidence for the pathway: curator inference (PMID:11341914)
Step 4 of 5: Homoserine kinase, gene THR1 (YHR025W), UniProt P17423, EC 2.7.1.39
  L-homoserine + ATP => O-phospho-L-homoserine + ADP + H(+) [RHEA:13985] PMID:2165904
  Evidence for the pathway: experimental (PMID:20305003, PMID:2165904)
Step 5 of 5: Threonine synthase, gene THR4 (YCR053W), UniProt P16120, EC 4.2.3.1
  O-phospho-L-homoserine + H2O => L-threonine + phosphate [RHEA:10840] PMID:8082795
  Cofactors: pyridoxal 5'-phosphate
  Function: Catalyzes the gamma-elimination of phosphate from L-phosphohomoserine and the beta-addition of water to produce L-threonine.
  Evidence for the pathway: experimental (PMID:8082795)

Pathway: L-threonine biosynthesis (amino-acid biosynthesis) in Saccharomyces cerevisiae (strain ATCC 204508 / S288c) (Baker's yeast).
